Reaction: UDP + H2O = UMP + H(+) + phosphate
Mass and charge balanced.
Compounds:
- UDP (MNXM1102128; chebi:58223), C9H11N2O12P2, charge -3, SMILES O=C1C=CN([C@@H]2O[C@H](COP(=O)([O-])OP(=O)([O-])[O-])[C@@H](O)[C@H]2O)C(=O)N1
- H2O (WATER; mnx:WATER), H2O, charge 0, SMILES [H]O[H]
- UMP (MNXM1104823; chebi:57865), C9H11N2O9P, charge -2, SMILES O=C1C=CN([C@@H]2O[C@H](COP(=O)([O-])[O-])[C@@H](O)[C@H]2O)C(=O)N1
- H(+) (MNXM1; mnx:PROTON), H, charge 1, SMILES [H+]
- phosphate (MNXM9; chebi:43474), HO4P, charge -2, SMILES [H]OP(=O)([O-])[O-]

The same reaction in each source database:
- BiGG: H+ + Phosphate + UMP C9H11N2O9P = H2O H2O + UDP C9H11N2O12P2
- KEGG: UDP + H2O <=> UMP + Orthophosphate
- MetaCyc: UDP + H2O => phosphate + UMP + H+
- Rhea: UDP + H2O = UMP + phosphate + H(+)
- SABIO-RK: H2O + UDP = Phosphate + UMP
- ModelSEED: H2O + UDP = Phosphate + 2 H+ + UMP
- VMH: Water + UDP => h + hydrogenphosphate + UMP
- VMH: UDP + Water => h + hydrogenphosphate + UMP

Names: Nucleoside diphosphatase UDP; Nucleoside-diphosphatase (UDP), endoplasmic reticulum; Nucleoside-diphosphatase (UDP), extracellular; Nucleoside-diphosphatase (UDP), Golgi apparatus; UDP phosphohydrolase; nucleoside-diphosphate phosphohydrolase; R00155; UDP diphosphohydrolase; nucleoside-diphosphatase (UDP); acid phosphatase; apyrase; nucleoside diphosphate phosphatase; nucleotide diphosphatase
EC numbers: 3.1.3.2 (acid phosphatase); 3.6.1.5 (apyrase); 3.6.1.6 (nucleoside diphosphate phosphatase); 3.6.1.9 (nucleotide diphosphatase)
Source identifiers: BiGG NDP7, BiGG NDP7er, BiGG NDP7ex, BiGG NDP7g, KEGG R00155, MetaCyc RXN-12197, Rhea 64876, SABIO-RK 444, ModelSEED rxn00116, VMH NDP7er, VMH NDP7ex, VMH NDP7g
MetaNetX MNXR188497
